# (Gal)1 (GlcNAc)3 (Man)3
KEGG glycan G02263

[Properties]
  Mass: 1276.2
  Composition: (Gal)1 (GlcNAc)3 (Man)3

[Cross-references]
  CCSD
  GlyTouCan: G92848QA
  JCGGDB: JCGG-STR009320
